Reaction: an anthocyanidin-3-O-[6-O-(hydroxycinnamoyl)-beta-D-glucoside] (MNXM114642) + CoA (MNXM727276) = (E)-4-coumaroyl-CoA (MNXM1363816) + an anthocyanidin-3-O-beta-D-glucoside (MNXM738236)
Mass and charge balanced.
Compounds:
- an anthocyanidin-3-O-[6-O-(hydroxycinnamoyl)-beta-D-glucoside] (MNXM114642; metacycM:Anthocyanidin-cinnamoyl-glucosides), C30H18O9*9, charge 1, SMILES [*]C1=C([*])C([*])=C(C2=[O+]C3=C([*])C([*])=C([*])C([*])=C3C=C2O[C@@H]2O[C@H](COC(=O)/C=C/C3=CC=C(O)C=C3)[C@@H](O)[C@H](O)[C@H]2O)C([*])=C1[*]
- CoA (MNXM727276; chebi:57287), C21H32N7O16P3S, charge -4, SMILES CC(C)(COP(=O)([O-])OP(=O)([O-])OC[C@H]1O[C@@H](N2C=NC3=C2N=CN=C3N)[C@H](O)[C@@H]1OP(=O)([O-])[O-])[C@@H](O)C(=O)NCCC(=O)NCCS
- (E)-4-coumaroyl-CoA (MNXM1363816; chebi:85008), C30H38N7O18P3S, charge -4, SMILES CC(C)(COP(=O)([O-])OP(=O)([O-])OC[C@H]1O[C@@H](N2C=NC3=C2N=CN=C3N)[C@H](O)[C@@H]1OP(=O)([O-])[O-])[C@@H](O)C(=O)NCCC(=O)NCCSC(=O)/C=C/C1=CC=C(O)C=C1
- an anthocyanidin-3-O-beta-D-glucoside (MNXM738236; metacycM:Anthocyanidin-3-O-beta-D-glucosides), C21H12O7*9, charge 1, SMILES [*]C1=C([*])C([*])=C(C2=[O+]C3=C([*])C([*])=C([*])C([*])=C3C=C2O[C@@H]2O[C@H](CO)[C@@H](O)[C@H](O)[C@H]2O)C([*])=C1[*]

The same reaction in each source database:
- MetaCyc: (E)-4-coumaroyl-CoA + an anthocyanidin-3-O-beta-D-glucoside => coenzyme A + an anthocyanidin-3-O-[6-O-(hydroxycinnamoyl)-beta-D-glucoside]

Names: anthocyanidin 3-O-glucoside 6''-O-acyltransferase
EC numbers: 2.3.1.215 (anthocyanidin 3-O-glucoside 6''-O-acyltransferase)
Source identifiers: MetaCyc RXN-13959
MetaNetX MNXR192822
